Relations of Homo sapiens GSTM2 in HumanCyc, through Pathway Commons
The pairs below are inferred automatically from reactions and complexes. Any citations are for those, not for the pair itself.

GSTM2 catalyses a step that follows the step catalysed by ESD [PMID 4436331]; ETHE1 [PMID 19136963, 23144459]; GSR [PMID 923580, 947404, 1569062, 4448168, 8182750, 8203914 and 20 more]; GSS [PMID 7646467, 8182750, 8203914, 8331657, 8431482, 9551553 and 17 more]; HAGH; N6AMT1 [PMID 21193388]; TRMT112 [PMID 21193388]; TST [PMID 25225291].
GSTM2 catalyses a step that precedes the step catalysed by CLCN6; SLC4A10; SLC4A8 [PMID 11133997].
GSTM2 controls consumption of 1-chloro-2,4-dinitrobenzene [PMID 3570286, 8182750, 8203914, 8331657, 8431482, 9551553 and 17 more].
GSTM2 controls production of S-(2,4-dinitrophenyl)glutathione(1-) [PMID 8182750, 8203914, 8331657, 8431482, 9551553, 9839448 and 15 more]; chloride.